A compound

[Properties]
Formula: C16H25N5O15P2
Exact mass: 589.0822
Mol weight: 589.34

[Reactions]
this compound + NAD+ <=> GDP-4-dehydro-6-deoxy-D-mannose + NADH + H+ (R03397, EC 1.1.1.187, 1.1.1.281)
this compound + NADP+ <=> GDP-4-dehydro-6-deoxy-D-mannose + NADPH + H+ (R03399, EC 1.1.1.187, 1.1.1.281)

[Pathways]
Fructose and mannose metabolism (map00051)
O-Antigen nucleotide sugar biosynthesis (map00541)
Metabolic pathways (map01100)
Biosynthesis of nucleotide sugars (map01250)

[Modules]
GDP-D-Rha biosynthesis, GDP-Man => GDP-D-Rha (M01018)

[Classification]
Nucleotide sugars [br08020.html] > Monosaccharides vs nucleotides

The compound described above: GDP-6-deoxy-D-mannose
KEGG compound C03117
Also called: GDP-D-rhamnose; GDP-6-deoxy-alpha-D-mannose; GDP-alpha-D-rhamnose

[Cross-references]
PubChem: 6011
ChEBI: 17661
PDB-CCD: GDR[PDBj]
J-GLOBAL: J1.485.223I
